# 2-Oxoadipate
KEGG compound C00322
Also called: 2-Oxoadipic acid; 2-Oxohexanedioic acid

Properties
* Formula: C6H8O5
* Exact mass: 160.0372
* Mol weight: 160.12

Reactions
* 2-Oxoadipate + NADH + H+ <=> 2-Hydroxyadipate + NAD+ (R01932, EC 1.1.1.172)
* 2-Oxoadipate + CoA + NAD+ <=> Glutaryl-CoA + CO2 + NADH + H+ (R01933, EC 1.2.1.-)
* Homoisocitrate + NAD+ <=> 2-Oxoadipate + CO2 + NADH + H+ (R01934, EC 1.1.1.286, 1.1.1.87)
* Oxaloglutarate <=> 2-Oxoadipate + CO2 (R01936, EC 1.1.1.286, 1.1.1.87)
* 2-Oxoadipate + Ammonia + NAD+ <=> 2-Aminomuconate + NADH + H+ + H2O (R01937, EC 1.5.1.-)
* 2-Oxoadipate + Ammonia + NADP+ <=> 2-Aminomuconate + NADPH + H+ + H2O (R01938, EC 1.5.1.-)
* L-2-Aminoadipate + 2-Oxoglutarate <=> 2-Oxoadipate + L-Glutamate (R01939, EC 2.6.1.39)
* 2-Oxoadipate + Enzyme N6-(lipoyl)lysine <=> [Dihydrolipoyllysine-residue succinyltransferase] S-glutaryldihydrolipoyllysine + CO2 (R01940, EC 1.2.4.-)
* 2-Oxoadipate + Acetyl-CoA + H2O <=> (R)-(Homo)2-citrate + CoA (R08331, EC 2.3.3.-)
* 2-Oxoadipate + Oxygen <=> (R)-2-Hydroxyglutarate + CO2 (R13011, EC 1.13.11.93)
* 2-Oxoadipate + Thiamin diphosphate <=> 4-Carboxy-1-hydroxybutyryl-ThPP + CO2 (R13166, EC 1.2.4.-)

Pathways
* Lysine biosynthesis (map00300)
* Lysine degradation (map00310)
* Tryptophan metabolism (map00380)
* Methane metabolism (map00680)
* Lipoic acid metabolism (map00785)
* Metabolic pathways (map01100)
* Biosynthesis of secondary metabolites (map01110)
* Microbial metabolism in diverse environments (map01120)
* 2-Oxocarboxylic acid metabolism (map01210)
* Biosynthesis of amino acids (map01230)
* Biosynthesis of cofactors (map01240)

Modules
* Lysine biosynthesis, AAA pathway, 2-oxoglutarate => 2-aminoadipate => lysine (M00030)
* Lysine degradation, lysine => saccharopine => acetoacetyl-CoA (M00032)
* Lysine biosynthesis, 2-oxoglutarate => 2-oxoadipate (M00433)
* 2-Oxocarboxylic acid chain extension, 2-oxoglutarate => 2-oxoadipate => 2-oxopimelate => 2-oxosuberate (M00608)
* Lysine degradation, bacteria, L-lysine => D-lysine => succinate (M00960)

Networks
* Lipoic acid metabolism (nt06032)
* Lysine degradation (nt06036)

Classification
* Compounds with biological roles > Organic acids > Carboxylic acids > 2-Oxocarboxylic acids
* Lipids > FA  Fatty acyls > FA01 Fatty Acids and Conjugates > FA0117 Dicarboxylic acids

Cross-references
* CAS: 3184-35-8
* PubChem: 3616
* ChEBI: 15753
* LIPIDMAPS: LMFA01170121
* KNApSAcK: C00000770
* PDB-CCD: OOG[PDBj]
* J-GLOBAL: J39.063A
